Curated chemical-gene interactions, Comparative Toxicogenomics Database (part 18 of 21)
Organism: Rattus norvegicus

- the compound results in increased lipid catabolic process, in Testis (PMID 22356231)
- the compound results in increased lipid catabolic process, in Serum (PMID 24954678)
- the compound results in increased lipid catabolic process, in Spermatozoa (PMID 22356231)
- the compound results in increased lipid catabolic process, in Hippocampus (PMID 31433112)
- [the compound results in increased lipid catabolic process] which results in increased abundance of Malondialdehyde, in Hippocampus (PMID 31433112)
- Chlorogenic Acid inhibits the reaction [[[the compound results in increased abundance of Cadmium] which results in increased lipid catabolic process] which results in increased abundance of Malondialdehyde], in Serum (PMID 31390532)
- Fatty Acids, Omega-3 inhibits the reaction [[[[nickel chloride results in increased abundance of Nickel] co-treated with [the compound results in increased abundance of Cadmium]] affects lipid catabolic process] which results in increased abundance of Malondialdehyde], in Liver (PMID 31639282)
- Fatty Acids, Omega-3 inhibits the reaction [[[[nickel chloride results in increased abundance of Nickel] co-treated with [the compound results in increased abundance of Cadmium]] affects lipid catabolic process] which results in increased abundance of Malondialdehyde], in Kidney (PMID 31639282)
- galangin inhibits the reaction [[[the compound results in increased abundance of Cadmium] which results in increased lipid catabolic process] which results in increased abundance of Lipid Peroxides], in Kidney (PMID 35384154)
- galangin inhibits the reaction [[[the compound results in increased abundance of Cadmium] which results in increased lipid catabolic process] which results in increased abundance of Malondialdehyde], in Kidney (PMID 35384154)
- kolaviron inhibits the reaction [the compound results in increased lipid catabolic process], in Spermatozoa (PMID 22356231)
- kolaviron inhibits the reaction [the compound results in increased lipid catabolic process], in Testis (PMID 22356231)
- Melatonin inhibits the reaction [the compound results in increased lipid catabolic process], in Pituitary Gland (PMID 23085516)
- NFE2L2 protein affects the reaction [[[the compound results in increased abundance of Cadmium] which affects lipid catabolic process] which results in increased abundance of Malondialdehyde], in Kidney, Epithelial Cells, Cell Line, Intracellular Space (PMID 34695510)
- [[nickel chloride results in increased abundance of Nickel] co-treated with [the compound results in increased abundance of Cadmium]] affects lipid catabolic process, in Liver (PMID 31639282)
- [[nickel chloride results in increased abundance of Nickel] co-treated with [the compound results in increased abundance of Cadmium]] affects lipid catabolic process, in Kidney (PMID 31639282)
- [[[nickel chloride results in increased abundance of Nickel] co-treated with [the compound results in increased abundance of Cadmium]] affects lipid catabolic process] which results in increased abundance of Malondialdehyde, in Liver (PMID 31639282)
- [[[nickel chloride results in increased abundance of Nickel] co-treated with [the compound results in increased abundance of Cadmium]] affects lipid catabolic process] which results in increased abundance of Malondialdehyde, in Kidney (PMID 31639282)
- Plant Extracts inhibits the reaction [the compound results in increased lipid catabolic process], in Liver (PMID 23961183, 25022247)
- [Quercetin co-treated with Vitamin E co-treated with Ascorbic Acid] inhibits the reaction [the compound results in increased lipid catabolic process], in Kidney (PMID 21284339)
- Quercetin inhibits the reaction [the compound results in increased lipid catabolic process], in Testis (PMID 22356231)
- Quercetin inhibits the reaction [the compound results in increased lipid catabolic process], in Kidney (PMID 21284339)
- Quercetin inhibits the reaction [the compound results in increased lipid catabolic process], in Spermatozoa (PMID 22356231)
- Resveratrol inhibits the reaction [[the compound results in increased lipid catabolic process] which results in increased abundance of Malondialdehyde], in Hippocampus (PMID 31433112)
- Sodium Selenite inhibits the reaction [the compound results in increased lipid catabolic process], in Serum (PMID 24954678)
- [tetrabromobisphenol A co-treated with the compound] results in increased lipid catabolic process, in Liver (PMID 29702088)
- the compound results in decreased lipid droplet formation, in Ovary, Ovarian Follicle, Granulosa Cells (PMID 32892022)
- [the compound results in increased abundance of Cadmium] which results in decreased lipid droplet formation, in Testis, Leydig Cells (PMID 35121256)
- [the compound results in increased abundance of Cadmium] which results in decreased lipid droplet formation, in Leydig Cells, Cell Line, Tumor (PMID 35121256)
- CORO1A protein affects the reaction [[the compound results in increased abundance of Cadmium] which results in decreased lipid droplet formation], in Leydig Cells, Cell Line, Tumor (PMID 35121256)
- [the compound results in increased abundance of Cadmium] which affects lipid metabolic process, in Serum (PMID 38712533)
- [the compound results in increased abundance of Cadmium] which affects lipid metabolic process, in Adipose Tissue, White (PMID 38712533)
- [the compound results in increased abundance of Cadmium] which affects lipid metabolic process, in Liver (PMID 38712533)
- [[the compound results in increased abundance of Cadmium] which affects lipid metabolic process] which results in decreased abundance of Cholesterol, HDL, in Serum (PMID 38712533)
- [[the compound results in increased abundance of Cadmium] which affects lipid metabolic process] which results in increased abundance of Cholesterol, in Serum (PMID 38712533)
- [[the compound results in increased abundance of Cadmium] which affects lipid metabolic process] which results in increased abundance of Cholesterol, in Adipose Tissue, White (PMID 38712533)
- [[the compound results in increased abundance of Cadmium] which affects lipid metabolic process] which results in increased abundance of Cholesterol, in Liver (PMID 38712533)
- [[the compound results in increased abundance of Cadmium] which affects lipid metabolic process] which results in increased abundance of Cholesterol, LDL, in Serum (PMID 38712533)
- [[the compound results in increased abundance of Cadmium] which affects lipid metabolic process] which results in increased abundance of Cholesterol, VLDL, in Serum (PMID 38712533)
- [[the compound results in increased abundance of Cadmium] which affects lipid metabolic process] which results in increased abundance of Triglycerides, in Serum (PMID 38712533)
- acetovanillone inhibits the reaction [the compound results in increased lipid oxidation], in Heart (PMID 37002251)
- acetovanillone promotes the reaction [Carvedilol inhibits the reaction [the compound results in increased lipid oxidation]], in Heart (PMID 37002251)
- agomelatine inhibits the reaction [[[the compound results in increased abundance of Cadmium] which affects lipid oxidation] which results in increased abundance of Malondialdehyde], in Heart (PMID 36356678)
- agomelatine inhibits the reaction [[[the compound results in increased abundance of Cadmium] which affects lipid oxidation] which results in increased abundance of Malondialdehyde], in Testis (PMID 36356678)
- brusatol inhibits the reaction [zingerone inhibits the reaction [[the compound results in increased abundance of Cadmium] which results in increased lipid oxidation]], in Brain, Hippocampus (PMID 38595292)
- the compound affects the reaction [COL2A1 protein results in increased lipid oxidation], in Knee (PMID 26070417)
- the compound inhibits the reaction [[Flavin Mononucleotide co-treated with Sodium Chloride co-treated with Edetic Acid co-treated with ammonium ferrous sulfate co-treated with NADP metabolite co-treated with Enzymes and Coenzymes] results in increased lipid oxidation] (PMID 106178)
- the compound inhibits the reaction [[[Flavin Mononucleotide co-treated with Sodium Chloride co-treated with Edetic Acid co-treated with ammonium ferrous sulfate co-treated with NADP metabolite co-treated with Enzymes and Coenzymes] results in increased lipid oxidation] which results in increased abundance of Malondialdehyde] (PMID 106178)
- [the compound results in increased abundance of Cadmium] which affects lipid oxidation, in Heart (PMID 36356678)
- [the compound results in increased abundance of Cadmium] which affects lipid oxidation, in Testis (PMID 36356678)
- [the compound results in increased abundance of Cadmium] which affects lipid oxidation, in Liver (PMID 36718047)
- [the compound results in increased abundance of Cadmium] which affects lipid oxidation, in Erythrocytes, Membranes (PMID 26089033)
- [the compound results in increased abundance of Cadmium] which affects lipid oxidation, in Plasma (PMID 26089033)
- [[the compound results in increased abundance of Cadmium] which affects lipid oxidation] which results in increased abundance of Lipid Peroxides, in Plasma (PMID 26089033)
- [[the compound results in increased abundance of Cadmium] which affects lipid oxidation] which results in increased abundance of Malondialdehyde, in Heart (PMID 36356678)
- [[the compound results in increased abundance of Cadmium] which affects lipid oxidation] which results in increased abundance of Malondialdehyde, in Testis (PMID 36356678)
- [[the compound results in increased abundance of Cadmium] which affects lipid oxidation] which results in increased abundance of Malondialdehyde, in Liver (PMID 36718047)
- [[the compound results in increased abundance of Cadmium] which affects lipid oxidation] which results in increased abundance of Thiobarbituric Acid Reactive Substances, in Plasma (PMID 26089033)
- [the compound results in increased abundance of Cadmium] which results in increased lipid oxidation, in Basal Nucleus of Meynert (PMID 36868496)
- [the compound results in increased abundance of Cadmium] which results in increased lipid oxidation, in Serum (PMID 26935153)
- [the compound results in increased abundance of Cadmium] which results in increased lipid oxidation, in Brain, Hippocampus (PMID 38595292)
- [the compound results in increased abundance of Cadmium] which results in increased lipid oxidation, in Kidney (PMID 30696534)
- [[the compound results in increased abundance of Cadmium] which results in increased lipid oxidation] which results in increased abundance of Malondialdehyde, in Basal Nucleus of Meynert (PMID 36868496)
- [[the compound results in increased abundance of Cadmium] which results in increased lipid oxidation] which results in increased abundance of Malondialdehyde, in Serum (PMID 26935153)
- [[the compound results in increased abundance of Cadmium] which results in increased lipid oxidation] which results in increased abundance of Malondialdehyde, in Kidney (PMID 30696534)
- the compound results in increased lipid oxidation, in Serum (PMID 35122928)
- the compound results in increased lipid oxidation, in Kidney (PMID 29286200, 38071864)
- the compound results in increased lipid oxidation, in Cerebellum (PMID 30506660)
- the compound results in increased lipid oxidation, in Aorta (PMID 32738273)
- the compound results in increased lipid oxidation, in Mesenteric Arteries (PMID 32738273)
- the compound results in increased lipid oxidation, in Kidney Cortex (PMID 35122928)
- the compound results in increased lipid oxidation, in Urine (PMID 35122928)
- the compound results in increased lipid oxidation, in Hippocampus (PMID 34405727)
- the compound results in increased lipid oxidation, in Brain (PMID 27803291, 30973085)
- the compound results in increased lipid oxidation, in Heart (PMID 37002251)
- the compound results in increased lipid oxidation, in Prostate (PMID 28992620)
- [the compound results in increased lipid oxidation] which results in increased abundance of Malondialdehyde, in Kidney (PMID 29286200)
- [the compound results in increased lipid oxidation] which results in increased abundance of Malondialdehyde, in Aorta (PMID 32738273)
- [the compound results in increased lipid oxidation] which results in increased abundance of Malondialdehyde, in Mesenteric Arteries (PMID 32738273)
- [the compound results in increased lipid oxidation] which results in increased abundance of Malondialdehyde, in Kidney Cortex (PMID 35122928)
- [the compound results in increased lipid oxidation] which results in increased abundance of Malondialdehyde, in Serum (PMID 35122928)
- [the compound results in increased lipid oxidation] which results in increased abundance of Malondialdehyde, in Urine (PMID 35122928)
- [the compound results in increased lipid oxidation] which results in increased abundance of Malondialdehyde, in Hippocampus (PMID 34405727)
- [the compound results in increased lipid oxidation] which results in increased abundance of Malondialdehyde, in Brain (PMID 30973085)
- [the compound results in increased lipid oxidation] which results in increased abundance of Thiobarbituric Acid Reactive Substances, in Cerebellum (PMID 30506660)
- Carvedilol inhibits the reaction [the compound results in increased lipid oxidation], in Heart (PMID 37002251)
- Carvedilol promotes the reaction [acetovanillone inhibits the reaction [the compound results in increased lipid oxidation]], in Heart (PMID 37002251)
- Docosahexaenoic Acids inhibits the reaction [[the compound results in increased lipid oxidation] which results in increased abundance of Malondialdehyde], in Hippocampus (PMID 34405727)
- Grape Seed Extract inhibits the reaction [[[the compound results in increased abundance of Cadmium] which results in increased lipid oxidation] which results in increased abundance of Malondialdehyde], in Serum (PMID 26935153)
- Grape Seed Proanthocyanidins inhibits the reaction [[[the compound results in increased abundance of Cadmium] which affects lipid oxidation] which results in increased abundance of Lipid Peroxides], in Plasma (PMID 26089033)
- Grape Seed Proanthocyanidins inhibits the reaction [[[the compound results in increased abundance of Cadmium] which affects lipid oxidation] which results in increased abundance of Thiobarbituric Acid Reactive Substances], in Plasma (PMID 26089033)
- hesperetin inhibits the reaction [the compound results in increased lipid oxidation], in Brain (PMID 27803291)
- Quercetin inhibits the reaction [the compound results in increased lipid oxidation], in Kidney (PMID 38071864)
- resolvin D1 inhibits the reaction [[the compound results in increased lipid oxidation] which results in increased abundance of Malondialdehyde], in Hippocampus (PMID 34405727)
- Rutin inhibits the reaction [[the compound results in increased lipid oxidation] which results in increased abundance of Malondialdehyde], in Brain (PMID 30973085)
- Silymarin inhibits the reaction [[[the compound results in increased abundance of Cadmium] which affects lipid oxidation] which results in increased abundance of Malondialdehyde], in Liver (PMID 36718047)
- Triiodothyronine inhibits the reaction [[[the compound results in increased abundance of Cadmium] which results in increased lipid oxidation] which results in increased abundance of Malondialdehyde], in Basal Nucleus of Meynert (PMID 36868496)
- zingerone inhibits the reaction [[the compound results in increased abundance of Cadmium] which results in increased lipid oxidation], in Brain, Hippocampus (PMID 38595292)
- the compound results in decreased lipoprotein oxidation, in Brain (PMID 31650140)
- Trehalose analog inhibits the reaction [the compound results in increased lipoprotein oxidation], in Brain (PMID 31650140)
- the compound affects locomotion involved in locomotory behavior (PMID 23349044)
- [the compound results in increased abundance of Cadmium] which affects locomotion involved in locomotory behavior (PMID 35489423)
- acetovanillone inhibits the reaction [the compound results in decreased lymphocyte homeostasis], in Blood (PMID 37002251)
- the compound results in decreased lymphocyte homeostasis, in Blood (PMID 37002251)
- Carvedilol inhibits the reaction [the compound results in decreased lymphocyte homeostasis], in Blood (PMID 37002251)
- Carvedilol promotes the reaction [acetovanillone inhibits the reaction [the compound results in decreased lymphocyte homeostasis]], in Blood (PMID 37002251)
- [the compound results in increased abundance of Cadmium] which affects lysosomal membrane organization, in Kidney, Epithelial Cells, Cell Line, Lysosomes (PMID 34695510)
- [the compound results in increased abundance of Cadmium] which results in decreased lysosomal protein catabolic process, in Kidney, Epithelial Cells, Cell Line, Lysosomes (PMID 34695510)
- NFE2L2 protein affects the reaction [[the compound results in increased abundance of Cadmium] which results in decreased lysosomal protein catabolic process], in Kidney, Epithelial Cells, Cell Line, Lysosomes (PMID 34695510)
- [the compound results in increased abundance of Cadmium] which affects mast cell homeostasis, in Pancreas (PMID 38712533)
- [the compound results in increased abundance of Cadmium] which affects mast cell homeostasis, in Muscle, Skeletal (PMID 38712533)
- [[the compound results in increased abundance of Cadmium] which affects regulation of mitochondrial membrane potential] which results in increased membrane depolarization, in PC12 Cells, Mitochondria (PMID 36527706)
- puerarin inhibits the reaction [[[the compound results in increased abundance of Cadmium] which affects regulation of mitochondrial membrane potential] which results in increased membrane depolarization], in PC12 Cells, Mitochondria (PMID 36527706)
- SRT1720 inhibits the reaction [[[the compound results in increased abundance of Cadmium] which affects regulation of mitochondrial membrane potential] which results in increased membrane depolarization], in PC12 Cells, Mitochondria (PMID 36527706)
- alpha-Tocopherol inhibits the reaction [the compound results in increased membrane lipid catabolic process], in Plasma (PMID 17897638)
- alpha-Tocopherol inhibits the reaction [the compound results in increased membrane lipid catabolic process], in Brain (PMID 17897638)
- alpha-Tocopherol inhibits the reaction [the compound results in increased membrane lipid catabolic process], in Liver (PMID 17897638)
- [the compound results in increased abundance of Cadmium] which results in increased membrane lipid catabolic process, in Kidney (PMID 37244046)
- [the compound results in increased abundance of Cadmium] which results in increased membrane lipid catabolic process, in Testis (PMID 33604374)
- the compound results in increased membrane lipid catabolic process, in Plasma (PMID 17897638)
- the compound results in increased membrane lipid catabolic process, in Brain (PMID 17897638)
- the compound results in increased membrane lipid catabolic process, in Liver (PMID 17897638)
- the compound results in increased membrane lipid catabolic process, in Testis (PMID 20643113)
- Calcium Carbonate inhibits the reaction [[the compound results in increased abundance of Cadmium] which results in increased membrane lipid catabolic process], in Kidney (PMID 37244046)
- Cholecalciferol inhibits the reaction [[the compound results in increased abundance of Cadmium] which results in increased membrane lipid catabolic process], in Kidney (PMID 37244046)
- Sodium Selenite inhibits the reaction [the compound results in increased membrane lipid catabolic process], in Testis (PMID 20643113)
- Vitamin E inhibits the reaction [[the compound results in increased abundance of Cadmium] which results in increased membrane lipid catabolic process], in Testis (PMID 33604374)
- brusatol inhibits the reaction [zingerone inhibits the reaction [[the compound results in increased abundance of Cadmium] which results in decreased memory]], in Brain, Hippocampus, Dentate Gyrus (PMID 38595292)
- the compound affects memory (PMID 34405727)
- [the compound results in increased abundance of Cadmium] which affects memory (PMID 35489423)
- [the compound results in increased abundance of Cadmium] which results in decreased memory, in Brain, Hippocampus, Dentate Gyrus (PMID 38595292)
- Docosahexaenoic Acids inhibits the reaction [the compound affects memory] (PMID 34405727)
- resolvin D1 inhibits the reaction [the compound affects memory] (PMID 34405727)
- zingerone inhibits the reaction [[the compound results in increased abundance of Cadmium] which results in decreased memory], in Brain, Hippocampus, Dentate Gyrus (PMID 38595292)
- [the compound results in increased abundance of Cadmium] which results in increased micronucleus organization, in Erythrocytes (PMID 31639282)
- Fatty Acids, Omega-3 inhibits the reaction [[[nickel chloride results in increased abundance of Nickel] co-treated with [the compound results in increased abundance of Cadmium]] affects micronucleus organization], in Erythrocytes (PMID 31639282)
- [[nickel chloride results in increased abundance of Nickel] co-treated with [the compound results in increased abundance of Cadmium]] affects micronucleus organization, in Erythrocytes (PMID 31639282)
- Acetylcysteine inhibits the reaction [[the compound results in increased abundance of Cadmium] which results in increased mitochondrial depolarization], in PC12 Cells, Mitochondria (PMID 34767868)
- [[the compound results in increased abundance of Cadmium] which affects regulation of mitochondrial membrane potential] which results in increased mitochondrial depolarization, in Fetus, Cerebral Cortex, Neurons, Cells, Cultured, Mitochondria (PMID 36527706)
- [the compound results in increased abundance of Cadmium] which results in increased mitochondrial depolarization, in PC12 Cells, Mitochondria (PMID 34767868)
- gamma-glutamylcysteine inhibits the reaction [[the compound results in increased abundance of Cadmium] which results in increased mitochondrial depolarization], in PC12 Cells, Mitochondria (PMID 34767868)
- puerarin inhibits the reaction [[[the compound results in increased abundance of Cadmium] which affects regulation of mitochondrial membrane potential] which results in increased mitochondrial depolarization], in Fetus, Cerebral Cortex, Neurons, Cells, Cultured, Mitochondria (PMID 36527706)
- SRT1720 inhibits the reaction [[[the compound results in increased abundance of Cadmium] which affects regulation of mitochondrial membrane potential] which results in increased mitochondrial depolarization], in Fetus, Cerebral Cortex, Neurons, Cells, Cultured, Mitochondria (PMID 36527706)
- the compound results in decreased mitochondrial respiratory chain complex I assembly, in Brain, Mitochondria (PMID 27803291)
- hesperetin inhibits the reaction [the compound results in decreased mitochondrial respiratory chain complex I assembly], in Brain, Mitochondria (PMID 27803291)
- 1,2-bis(2-aminophenoxy)ethane N,N,N',N'-tetraacetic acid acetoxymethyl ester inhibits the reaction [[the compound results in increased abundance of Cadmium] which affects mitochondrion localization], in Cerebral Cortex, Neurons, Cells, Cultured, Mitochondria (PMID 33617915)
- [the compound results in increased abundance of Cadmium] which affects mitochondrion localization, in Cerebral Cortex, Neurons, Cells, Cultured, Mitochondria (PMID 33617915)
- 1,2-bis(2-aminophenoxy)ethane N,N,N',N'-tetraacetic acid acetoxymethyl ester inhibits the reaction [[the compound results in increased abundance of Cadmium] which results in decreased mitochondrion organization], in Cerebral Cortex, Neurons, Cells, Cultured, Mitochondria (PMID 33617915)
- Acetylcysteine inhibits the reaction [the compound results in decreased mitochondrion organization], in Cerebellum, Neurons, Cells, Cultured (PMID 29100878)
- the compound results in decreased mitochondrion organization, in Frontal Lobe, Mitochondria (PMID 27389774)
- the compound results in decreased mitochondrion organization, in Hippocampus, Mitochondria (PMID 27389774)
- the compound results in decreased mitochondrion organization, in Cerebellum, Neurons, Cells, Cultured (PMID 29100878)
- [the compound results in increased abundance of Cadmium] which results in decreased mitochondrion organization, in Cerebral Cortex, Neurons, Cells, Cultured, Mitochondria (PMID 33617915)
- [the compound results in increased abundance of Cadmium] which results in decreased mitochondrion organization, in Testis, Mitochondria (PMID 38841432)
- Curcumin inhibits the reaction [[the compound results in increased abundance of Cadmium] which results in decreased mitochondrion organization], in Testis, Mitochondria (PMID 38841432)
- Quercetin inhibits the reaction [the compound results in decreased mitochondrion organization], in Frontal Lobe, Mitochondria (PMID 27389774)
- Quercetin inhibits the reaction [the compound results in decreased mitochondrion organization], in Hippocampus, Mitochondria (PMID 27389774)
- Ru 360 inhibits the reaction [[the compound results in increased abundance of Cadmium] which results in decreased mitochondrion organization], in Cerebral Cortex, Neurons, Cells, Cultured, Mitochondria (PMID 33617915)
- the compound results in decreased myelin maintenance, in Frontal Lobe, Mitochondria (PMID 27389774)
- the compound results in decreased myelin maintenance, in Hippocampus, Mitochondria (PMID 27389774)
- Quercetin inhibits the reaction [the compound results in decreased myelin maintenance], in Frontal Lobe, Mitochondria (PMID 27389774)
- Quercetin inhibits the reaction [the compound results in decreased myelin maintenance], in Hippocampus, Mitochondria (PMID 27389774)
- the compound results in decreased NADH dehydrogenase (ubiquinone) activity, in Frontal Lobe, Mitochondria (PMID 27389774)
- the compound results in decreased NADH dehydrogenase (ubiquinone) activity, in Hippocampus, Mitochondria (PMID 27389774)
- Quercetin inhibits the reaction [the compound results in decreased NADH dehydrogenase (ubiquinone) activity], in Frontal Lobe, Mitochondria (PMID 27389774)
- Quercetin inhibits the reaction [the compound results in decreased NADH dehydrogenase (ubiquinone) activity], in Hippocampus, Mitochondria (PMID 27389774)
- acetovanillone inhibits the reaction [the compound results in increased NADPH dehydrogenase (quinone) activity], in Heart (PMID 37002251)
- acetovanillone promotes the reaction [Carvedilol inhibits the reaction [the compound results in increased NADPH dehydrogenase (quinone) activity]], in Heart (PMID 37002251)
- the compound results in increased NADPH dehydrogenase (quinone) activity, in Heart (PMID 37002251)
- Carvedilol inhibits the reaction [the compound results in increased NADPH dehydrogenase (quinone) activity], in Heart (PMID 37002251)
- Carvedilol promotes the reaction [acetovanillone inhibits the reaction [the compound results in increased NADPH dehydrogenase (quinone) activity]], in Heart (PMID 37002251)
- agomelatine inhibits the reaction [[the compound results in increased abundance of Cadmium] which results in increased NAD(P)H oxidase H2O2-forming activity], in Lung (PMID 37819390)
- [the compound results in increased abundance of Cadmium] which results in increased NAD(P)H oxidase H2O2-forming activity, in Lung (PMID 37819390)
- [the compound results in increased abundance of Cadmium] which results in increased necrotic cell death, in Basal Nucleus of Meynert, Neurons (PMID 36868496)
- the compound results in increased necrotic cell death, in Hippocampus (PMID 34405727)
- Docosahexaenoic Acids inhibits the reaction [the compound results in increased necrotic cell death], in Hippocampus (PMID 34405727)
- Triiodothyronine inhibits the reaction [[the compound results in increased abundance of Cadmium] which results in increased necrotic cell death], in Basal Nucleus of Meynert, Neurons (PMID 36868496)
- the compound results in increased negative regulation of androstenedione secretion, in Serum (PMID 29214744)
- the compound results in increased negative regulation of autophagy, in Brain (PMID 31650140)
- Trehalose inhibits the reaction [the compound results in increased negative regulation of autophagy], in Brain (PMID 31650140)
- [the compound results in increased abundance of Cadmium] which results in increased negative regulation of bone mineralization, in Bone and Bones, Osteoclasts (PMID 35772369)
- Ascorbic Acid inhibits the reaction [the compound results in increased negative regulation of carbohydrate metabolic process], in Blood, Serum (PMID 38284084)
- the compound results in increased negative regulation of carbohydrate metabolic process, in Blood, Serum (PMID 38284084)
- Metformin inhibits the reaction [the compound results in increased negative regulation of carbohydrate metabolic process], in Blood, Serum (PMID 38284084)
- taxifolin inhibits the reaction [the compound results in increased negative regulation of carbohydrate metabolic process], in Blood, Serum (PMID 38284084)
- 3,3',4,5'-tetrahydroxystilbene inhibits the reaction [the compound results in increased negative regulation of catalase activity], in Testis (PMID 31496657)
- [the compound results in increased abundance of Cadmium] which results in increased negative regulation of catalase activity, in Kidney (PMID 37244046)
- the compound results in increased negative regulation of catalase activity, in Genitalia, Male, Epididymis, Adipose Tissue (PMID 39701214)
- the compound results in increased negative regulation of catalase activity, in Testis (PMID 31496657)
- the compound results in increased negative regulation of catalase activity, in Brain (PMID 27803291)
- Calcium Carbonate inhibits the reaction [[the compound results in increased abundance of Cadmium] which results in increased negative regulation of catalase activity], in Kidney (PMID 37244046)

Compound: Cadmium Chloride (MeSH D019256)
